MNXR162773: reaction in the MetaNetX namespace

Reaction: NADH (MNXM10) + 2-methylpropanoyl-CoA (MNXM1104531) = 2-methylbutanal (MNXM2604) + CoA (MNXM727276) + NAD(+) (MNXM8)
Not balanced or not checked.

The same reaction in each source database:
- BiGG SR4: 3 H+ + Nicotinamide adenine dinucleotide - reduced + Isobutyryl-CoA = Coenzyme A + Nicotinamide adenine dinucleotide + 2 methylbutyraldehyde C5H10O
